Pathway figure: Simplified diagram of the acetylcholine (ACh)-signaling pathway in human lung cells
Paper: Acetylcholine Signaling System in progression of Lung Cancers. Jamie R. Friedman, et al. Pharmacol Ther. ;194:222-254. PMC6348061, F2
Automatic matches of the figure's words to Homo sapiens gene names (unchecked): CHAT, ACHE, BCHE

Caption: A simplified diagram of the acetylcholine (ACh)-signaling pathway in human lung cells. ACh is synthesized in the cytoplasm by the enzyme choline acetyltransferase (ChAT). In the absence of ChAT, an enzyme carnitine acetyltransferase (CarAT) synthesizes ACh from Choline by adding an acetyl group to it (from acetyl-CoA). The ACh is packaged into vesicles by the vesicular acetylcholine transporter (VAChT) and exocytosed into the extracellular milieu. The ACh so released can bind back to its cognate receptors namely the nicotinic acetylcholine receptor (nAChR) and the muscarinic acetylcholine receptor in an autocrine (or paracrine) manner to recruit downstream cellular signaling pathways. The excess ACh is quickly hydrolyzed by the enzymes acetylcholinesterase (AChE) and butrylcholinesterase (BuCHE) to generate choline. This choline is transported back in the cytoplasm by choline transporter 1 (ChT1). In the absence of ChT1 choline transporter like proteins (CTLP) 1–5 facilitate the uptake of choline back to the cytoplasm for another round of ACh synthesis. Polyspecific organic cations OCTs and OCTNs have the ability to transport ACh and choline bidirectionally in and out of the cell.
